Relations between molecules in a Homo sapiens pathway from INOH.
These relations were computed from reaction records, so a cited paper may support only one of the underlying steps. Where INOH names a whole class, such as kinases, every member is listed, tested or not.

- 1-phosphatidyl-1D-myo-inositol 3,4,5-trisphosphate affects AKT1, AKT2, AKT3 [PMID 13678960, 17373657, 17988211]; PDPK1 [PMID 17373657, 17988211, 18226095].
- PDPK1 changes the state of AKT1 [PMID 7637810, 8524413, 8617294, 8978681, 9065430, 9094314 and 1405 more]; AKT2 [PMID 7637810, 8524413, 8978681, 9065430, 9094314, 9109420 and 33 more]; AKT3 [PMID 7637810, 9512493, 9736715, 10208883, 11406365, 12167717 and 22 more].
- PDPK1 controls phosphorylation of AKT1 [PMID 7637810, 8524413, 8617294, 8978681, 9065430, 9094314 and 1399 more]; AKT2 [PMID 8524413, 8978681, 9065430, 9094314, 9109420, 9228007 and 27 more]; AKT3 [PMID 9512493, 10208883, 11406365, 12169433, 15456405, 15734146 and 16 more].
- 1-phosphatidyl-1D-myo-inositol 4,5-bisphosphate is consumed under control of PIK3CA [PMID 2174051, 7624799, 7713498, 8246984, 9113989, 10508235 and 13 more]; PIK3CB [PMID 2174051, 7624799, 7713498, 8246984, 9113989, 10508235 and 14 more]; PIK3CD [PMID 2174051, 7624799, 7713498, 8246984, 9113989, 10508235 and 12 more].
- 1-phosphatidyl-1D-myo-inositol 4,5-bisphosphate is used to produce 1-phosphatidyl-1D-myo-inositol 3,4,5-trisphosphate [PMID 10508235, 11406365, 12461567, 13678960, 15653324, 15734146 and 11 more].
- PIK3CA controls production of 1-phosphatidyl-1D-myo-inositol 3,4,5-trisphosphate [PMID 10508235, 10551845, 11406365, 12461567, 13678960, 15653324 and 7 more].
- PIK3CB controls production of 1-phosphatidyl-1D-myo-inositol 3,4,5-trisphosphate [PMID 8246984, 10508235, 10551845, 11406365, 11752399, 11916960 and 9 more].
- PIK3CD controls production of 1-phosphatidyl-1D-myo-inositol 3,4,5-trisphosphate [PMID 9113989, 10508235, 11406365, 12461567, 13678960, 15653324 and 6 more].
- Found in complexes with one another: CD28, CD80, PIK3CA, PIK3R1 [PMID 10372961, 10508235, 11114738, 13678960, 14681455, 15689573 and 7 more].
- Found in complexes with one another: CD28, CD86, PIK3CB, PIK3R2 [PMID 10372961, 10508235, 14681455, 15996891, 16307172, 16621671 and 4 more].
- Found in complexes with one another: CD28, CD80, PIK3CD, PIK3R1 [PMID 10372961, 10508235, 11114738, 13678960, 14681455, 15689573 and 6 more].
- Found in complexes with one another: CD80, PIK3CB, PIK3R2.
- Found in complexes with one another: CD86, PIK3CA, PIK3R1.
- Found in complexes with one another: CD86, PIK3CD, PIK3R2 [PMID 9113989, 10372961, 10508235, 14681455, 15996891, 16307172 and 4 more].
- Found in complexes with one another: PIK3CB, PIK3R1 [PMID 10372961, 10508235, 11114738, 13678960, 14681455, 15689573 and 7 more].
- Found in complexes with one another: PIK3CA, PIK3R2 [PMID 10372961, 10508235, 14681455, 15996891, 16307172, 16621671 and 4 more].

Genes (12): AKT1, AKT2, AKT3, CD28, CD80, CD86, PDPK1, PIK3CA, PIK3CB, PIK3CD, PIK3R1, PIK3R2
Small molecules (2): 1-phosphatidyl-1D-myo-inositol 3,4,5-trisphosphate; 1-phosphatidyl-1D-myo-inositol 4,5-bisphosphate

Pathway: CD28 signaling ( CD4 T cell receptor signaling )